A drug

[Properties]
Formula: C1734H2688N466O538S10
Exact mass: 38967.4510
Mol weight: 38991.36
Type: Peptide Monoclonal antibody
Sequence: EVQLLESGGG LVQPGGSLRL SCAASGFTFN WELMGWARQA PGKGLEWVSG IEGPGDVTYY ADSVKGRFTI SRDNSKNTLY LQMNSLRAED TAVYYCVKVG KDAKSDYRGQ GTLVTVSSAS TEPKSSDKTH TSPPSPAPEL LGGSSVFLFP PKPKDTLMIS RTPEVTCVVV DVSHEDPEVK FNWYVDGVEV HNAKTKPREE QYNSTYRVVS VLTVLHQDWL NGKEYKCKVS NKALPAPIEK TISKAKGQPR EPQVYTLPPS RDELTKNQVS LTCLVKGFYP SDIAVEWESN GQPENNYKTT PPVLDSDGSF FLYSKLTVDK SRWQQGNVFS CSVMHEALHN HYTQKSLSLS PGK (Disulfide bridge: 22-96, 167-227, 273-331)

[Efficacy]
Anti-inflammatory, Anti-CD154 antibody

[Targets]
TNFSF5 (CD154)

[Pathways of the targets]
Cytokine-cytokine receptor interaction (hsa04060)
NF-kappa B signaling pathway (hsa04064)
T cell receptor signaling pathway (hsa04660)

Name of this drug: Letolizumab (USAN/INN)
KEGG drug D11122

[Classification]
Target-based classification of drugs > Cytokines and receptors > Cytokines > Tumor necrosis factors > TNFSF5 (CD154)

[Comment]
Treatment of inflammatory disease

[Cross-references]
CAS: 1450981-87-9
PubChem: 376219046
